# BACE1 (beta-secretase 1)

Organism: Homo sapiens
Source: PhosphoSitePlus regulatory sites

Modified sites with a known effect (10):
- K126 acetylation: STYRDLRkGVYVPYT | domain Asp | function: protein stabilization; intracellular localization | note: regulates translocation through secretory pathway | PMID 17425515
- T252 phosphorylation: YTGSLWYtPIRREWY | domain Asp | function: activity, induced | PMID 26317805
- K275 acetylation: EINGQDLkMDCKEYN | domain Asp | function: protein stabilization; intracellular localization | note: regulates translocation through secretory pathway | PMID 17425515
- K279 acetylation: QDLKMDCkEYNYDKS | domain Asp | function: protein stabilization; intracellular localization | note: regulates translocation through secretory pathway | PMID 17425515
- K285 acetylation: CKEYNYDkSIVDSGT | domain Asp | function: protein stabilization; intracellular localization | note: regulates translocation through secretory pathway | PMID 17425515
- K299 acetylation: TTNLRLPkKVFEAAV | domain Asp | function: protein stabilization; intracellular localization | note: regulates translocation through secretory pathway | PMID 17425515
- K300 acetylation: TNLRLPKkVFEAAVK | domain Asp | function: protein stabilization; intracellular localization | note: regulates translocation through secretory pathway | PMID 17425515
- K307 acetylation: KVFEAAVkSIKAASS | domain Asp | function: protein stabilization; intracellular localization | note: regulates translocation through secretory pathway | PMID 17425515
- S498 phosphorylation: DDFADDIsLLK____ | function: sumoylation; protein degradation; intracellular localization; enzymatic activity, induced | protein binding: PACS-1 (induced); Rab7 (disrupted) | note: inhibits sumoylation; decreased TGN localization | PMID 11278841; 15615712; 24305806; 28946017; 37286480
- K501 ubiquitylation: ADDISLLk_______ | function: protein degradation; intracellular localization | PMID 20484053; 23109336; 27302062

Protein type: EC 3.4.23.46; Membrane protein, integral; Protease
UniProt: P56817
